Reaction: GMP + diphosphate + Cyclic-Phosphate-Terminated-RNAs = GTP + 3-Prime-Phosphate-Terminated-RNAs
Mass and charge balanced.
Compounds:
- GMP (MNXM1101285; chebi:58115), C10H12N5O8P, charge -2, SMILES NC1=NC2=C(N=CN2[C@@H]2O[C@H](COP(=O)([O-])[O-])[C@@H](O)[C@H]2O)C(=O)N1
- diphosphate (MNXM11; chebi:33019), HO7P2, charge -3, SMILES [H]OP(=O)([O-])OP(=O)([O-])[O-]
- Cyclic-Phosphate-Terminated-RNAs (MNXM727721; seedM:cpd26766), C5H6O9P2*2, charge -2, SMILES [*]OP(=O)([O-])OC[C@H]1O[C@@H]([*])[C@@H]2OP(=O)([O-])O[C@@H]21
- GTP (MNXM1103553; chebi:37565), C10H12N5O14P3, charge -4, SMILES NC1=NC2=C(N=CN2[C@@H]2O[C@H](COP(=O)([O-])OP(=O)([O-])OP(=O)([O-])[O-])[C@@H](O)[C@H]2O)C(=O)N1
- 3-Prime-Phosphate-Terminated-RNAs (MNXM728801; seedM:cpd22056), C5H7O10P2*2, charge -3, SMILES [*]OP(=O)([O-])OC[C@H]1O[C@@H]([*])[C@H](O)[C@@H]1OP(=O)([O-])[O-]

The same reaction in each source database:
- ModelSEED: GTP + 3-Prime-Phosphate-Terminated-RNAs = PPi + H+ + GMP + Cyclic-Phosphate-Terminated-RNAs

Names: RNA 3'-terminal-phosphate cyclase (GTP)
EC numbers: 6.5.1.5 (RNA 3'-terminal-phosphate cyclase (GTP))
Source identifiers: ModelSEED rxn47140
MetaNetX MNXR187285
